SNRK (Homo sapiens): relations recorded in Comparative Toxicogenomics Database
Gene-to-gene relations here were derived automatically, often by joining two papers through a shared chemical. They need not mean that one gene acts on the other.

SNRK has its expression controlled by NOG [PMID 27188386]; PPARG [PMID 16197558].
SNRK has its state changed by AQP7 [PMID 11972053, 32406909]; AQP9 [PMID 11972053, 19341753, 32406909]; AS3MT [PMID 28537708, 32406909]; CTSL [PMID 23968587, 32406909]; GSTO1 [PMID 16930657, 32406909]; PNP [PMID 12928150, 19248796, 32406909]; SLCO1B1 [PMID 16479312, 32406909].
SNRK is affected by 2,3,7,8-tetrachlorodibenzodioxine [PMID 21570461, 22298810]; CGP 52608 [PMID 28238834]; FR900359 [PMID 37730182]; Zinc deficiency [PMID 18593933]; aflatoxin B1 [PMID 27153756]; all-trans-retinoic acid [PMID 33167477]; arsenite(3-) [PMID 32406909]; benzo[a]pyrene [PMID 20498004, 27901495]; caffeine [PMID 35688186]; calcitriol [PMID 16002434]; ciglitazone [PMID 16197558]; cisplatin [PMID 21791302]; copper(II) sulfate [PMID 19549813]; dorsomorphin [PMID 27188386]; endosulfan [PMID 26615145, 29391264]; ethyl methanesulfonate [PMID 23649840]; formaldehyde [PMID 20655997]; lead(0) [PMID 28903495]; methyl methanesulfonate [PMID 23649840]; panobinostat [PMID 21791302]; phenylmercury acetate [PMID 26272509, 27188386]; progesterone [PMID 19690047, 20864642]; urethane [PMID 28818685]; valproic acid [PMID 21427059, 25979313, 29154799]; zinc sulfate [PMID 16330358].
SNRK is in a complex with G3BP1; RORA.